glycine betaine(in) = glycine betaine(out)
Rhea reaction RHEA:28943

Left side:
- glycine betaine (inside): CHEBI:17750; formula C5H11NO2, charge 0; SMILES C[N+](C)(C)CC(=O)[O-]
Right side:
- glycine betaine (outside): CHEBI:17750; formula C5H11NO2, charge 0; SMILES C[N+](C)(C)CC(=O)[O-]
Reaction SMILES (left to right): C[N+](C)(C)CC(=O)[O-]>>C[N+](C)(C)CC(=O)[O-]
Status: approved, transport across a membrane, chemically balanced.

Enzymes curated in Swiss-Prot (1 proteins, 1 organisms):
- Homo sapiens (Human): SLC22A15, Solute carrier family 22 member 15 (Q8IZD6; experimental; PMID:33124720)

Literature: PMID:33124720, PMID:8443213
